Myc (Myc proto-oncogene, bHLH transcription factor)
Mus musculus, PhosphoSitePlus regulatory sites

Protein type: DNA-binding; Nucleolus; Oncoprotein; Transcription factor
UniProt: P01108

Modified sites with a known effect (10):
- T73 phosphorylation: KKFELLPtPPLSPSR | domain Myc_N | function: protein degradation; molecular association, regulation; phosphorylation | process: cell differentiation, altered; carcinogenesis, inhibited; cell growth, inhibited; apoptosis, induced; transcription, inhibited | protein binding: PIN1 (induced) | PMID 15048125; 19223464; 22405651; 26136212; 32895364; 34625423; 34710087; 35380701
- S77 phosphorylation: LLPTPPLsPSRRSGL | domain Myc_N | function: protein degradation; protein stabilization; molecular association, regulation; phosphorylation | process: cell cycle regulation; carcinogenesis, induced; carcinogenesis, inhibited; cell growth, inhibited; transcription, induced; signaling pathway regulation; transcription, altered; cell growth, induced; apoptosis, inhibited | protein binding: PIN1 (induced) | PMID 15048125; 34088288; 35380701; 36581205; 36765089; 37552767
- K164 acetylation: AAKLVSEkLASYQAA | domain Myc_N | function: protein stabilization | note: K149, K158, or K323 had only a moderately increased half-life | PMID 37852796
- K173 acetylation: ASYQAARkDSTSLSP | domain Myc_N | function: protein stabilization | note: K149, K158, or K323 had only a moderately increased half-life | PMID 37852796
- K338 acetylation: RKDYPAAkRAKLDSG | domain Myc_N | function: activity, induced; protein stabilization | process: cell growth, induced; cell differentiation, induced; transcription, induced | PMID 15572685; 26655722; 37852796
- S344 phosphorylation: AKRAKLDsGRVLKQI | domain Myc_N | function: protein stabilization | process: transcription, induced; cell growth, altered | note: enhances the oncogenic transforming activity of c-Myc | PMID 18438430
- T373 phosphorylation: EENDKRRtHNVLERQ | domain HLH | function: activity, inhibited | process: cell cycle regulation; apoptosis, inhibited; transcription, altered; transcription, inhibited; cell growth, altered | note: mutation of this site enhances epidermal differentiation | PMID 14749374; 20043278
- S388 phosphorylation: RRNELKRsFFALRDQ | domain HLH | function: molecular association, regulation; activity, inhibited | process: cell cycle regulation; apoptosis, inhibited; transcription, altered; transcription, inhibited; cell growth, altered | protein binding: MAX (disrupted) | note: mutation of this site enhances epidermal differentiation | PMID 14749374; 20043278
- T415 phosphorylation: VVILKKAtAYILSIQ | domain HLH | function: molecular association, regulation; activity, inhibited | process: cell cycle regulation; apoptosis, inhibited; transcription, altered; transcription, inhibited; cell growth, altered | protein binding: MAX (disrupted) | note: mutation of this site enhances epidermal differentiation | PMID 14749374; 20043278
- K432 acetylation: EHKLTSEkDLLRKRR | domain Myc-LZ | function: protein stabilization | process: transcription, induced | PMID 15572685
